Reaction: H+ + NADPH + O2 + 13(1)-Hydroxy-magnesium-protoporphyrin IX 13-monomethyl ester <-> 2 H2O + NADP+ + 13(1)-Oxo-magnesium-protoporphyrin IX 13-monomethyl ester (SABIO-RK)